Left side:
- 16alpha,17alpha-estriol [17-epiestriol]: CHEBI:42156; formula C18H24O3, charge 0; SMILES C[C@]12CC[C@@H]3c4ccc(O)cc4CC[C@H]3[C@@H]1C[C@@H](O)[C@H]2O
- UDP-alpha-D-glucuronate [UDP-α-D-glucuronate(3−)]: CHEBI:58052; formula C15H19N2O18P2, charge -3; SMILES O=C([O-])[C@H]1O[C@H](OP(=O)([O-])OP(=O)([O-])OC[C@H]2O[C@@H](n3ccc(=O)[nH]c3=O)[C@H](O)[C@@H]2O)[C@H](O)[C@@H](O)[C@@H]1O
Right side:
- 16alpha,17alpha-estriol 3-O-(beta-D-glucuronate) [17-epiestriol 3-O-(β-D-glucuronide)(1−)]: CHEBI:136882; formula C24H31O9, charge -1; SMILES C[C@]12CC[C@@H]3c4ccc(O[C@@H]5O[C@H](C(=O)[O-])[C@@H](O)[C@H](O)[C@H]5O)cc4CC[C@H]3[C@@H]1C[C@@H](O)[C@H]2O
- UDP [UDP(3−)]: CHEBI:58223; formula C9H11N2O12P2, charge -3; SMILES O=c1ccn([C@@H]2O[C@H](COP(=O)([O-])OP(=O)([O-])[O-])[C@@H](O)[C@H]2O)c(=O)[nH]1
- H(+) [hydron]: CHEBI:15378; formula H, charge 1; SMILES [H+]
Reaction SMILES (left to right): [H][C@@]12CCC3=CC(O)=CC=C3[C@@]1([H])CC[C@]1(C)[C@H](O)[C@H](O)C[C@@]21[H].O=C1C=CN([C@@H]2O[C@H](COP(=O)([O-])OP(=O)([O-])O[C@H]3O[C@H](C(=O)[O-])[C@@H](O)[C@H](O)[C@H]3O)[C@@H](O)[C@H]2O)C(=O)N1>>[H][C@@]12CCC3=CC(O[C@@H]4O[C@H](C(=O)[O-])[C@@H](O)[C@H](O)[C@H]4O)=CC=C3[C@@]1([H])CC[C@]1(C)[C@H](O)[C@H](O)C[C@@]21[H].O=C1C=CN([C@@H]2O[C@H](COP(=O)([O-])OP(=O)([O-])[O-])[C@@H](O)[C@H]2O)C(=O)N1.[H+]
Status: approved, chemically balanced.

Enzymes curated in Swiss-Prot (5 proteins, 2 organisms):
- Homo sapiens (Human): UGT2B15, UDP-glucuronosyltransferase 2B15 (P54855; physiological direction left-to-right; experimental; PMID:23288867); UGT1A10, UDP-glucuronosyltransferase 1A10 (Q9HAW8; physiological direction left-to-right; experimental; PMID:23288867); UGT1A8, UDP-glucuronosyltransferase 1A8 (Q9HAW9; physiological direction left-to-right; experimental; PMID:23288867)
- Rattus norvegicus (Rat): Ugt2b15, UDP-glucuronosyltransferase 2B15 (P36511; physiological direction left-to-right; by similarity); Ugt1a8, UDP-glucuronosyltransferase 1A8 (Q64634; physiological direction left-to-right; by similarity)

Literature: PMID:23288867

These participants make up RHEA:52924: 16alpha,17alpha-estriol + UDP-alpha-D-glucuronate = 16alpha,17alpha-estriol 3-O-(beta-D-glucuronate) + UDP + H(+)
Gene Ontology function: GO:0015020 glucuronosyltransferase activity
Specific form of: alcohol glucuronate acceptor + UDP-alpha-D-glucuronate = a beta-D-glucuronoside + UDP + H(+) (RHEA:63692)
